Pathway figure: Cancer Stem Cells: From an Insight into the Basics to Recent Advances and Therapeutic Targeting
Paper: Cancer Stem Cells: From an Insight into the Basics to Recent Advances and Therapeutic Targeting. Shweta Bisht, et al. Stem Cells Int. 2022;2022:9653244. PMC9256444, F6
Automatic matches of the figure's words to Homo sapiens gene names (unchecked): SMAD2, SMAD3, SMAD4, PTEN, MTOR

Caption: Signaling pathways involved in cancer stem cells. (a) The NF-κB pathway (left): TNF-α, the proinflammatory cytokine, binds to the TNF receptor and induces the formation of IKK complex, which phosphorylates IκB-a. Phosphorylation of IκB-a results in its degradation via proteasome which leads to the accumulation of p65-p50 (acting as an NF-κB) dimer into the nucleus and regulates the transcription of the targeted genes. (b) The TGF-β pathway (middle): TGFβ1 ligand upon binding to the TGF-beta receptor type-2 (TGFβR2) promotes (indicated by black arrows) the dimerization of TGFβR2 with TGFβR1, resulting in the transphosphorylation of TGFβR1. The activated TGFβR1 further activates R-SMADs (SMAD2 and SMAD3) by phosphorylation. SMAD2/3 trimerizes with a co-SMAD (SMAD4). The SMAD trimer upon localization into the nucleus activates (indicated by purple arrows) the gene transcription and promotes cell growth and survival. (c) The PI3K pathway (right): the binding of the ligand to the RTK results in the phosphorylation of the membrane lipid PIP2 via intracellular PI3K and it then converts to PIP3. PKB bounds to its docking site in PIP3, and upon phosphorylation, it gets activated by various kinases involving mTOR and DNA-dependent protein kinases, which further enhances PKB-mediated phosphorylation and the activation or repression of downstream mediators. PTEN, a phosphatase that is a negative regulator (inhibition is indicated by red arrows) of this process, helps in the dephosphorylation of PIP3 to PIP2 (the black arrows are depicting pathway activation/signal propagation).
